# PLANT_OVARY

Organism: Arabidopsis thaliana
Source: PlantGSEA

PO:0009072 plant ovary

Genes (28):
- ACBP3 (acyl-CoA-binding domain 3)
- AGL72 (K-box region and MADS-box transcription factor family protein)
- AT1G44970 (Peroxidase superfamily protein)
- AT1G55260 (Bifunctional inhibitor/lipid-transfer protein/seed storage 2S albumin superfamily protein)
- AT1G77200 (Integrase-type DNA-binding superfamily protein)
- AT2G40250 (SGNH hydrolase-type esterase superfamily protein)
- AT5G09370 (Bifunctional inhibitor/lipid-transfer protein/seed storage 2S albumin superfamily protein)
- E2F1 (E2F transcription factor 1)
- ECT1 (evolutionarily conserved C-terminal region 1)
- LACS1 (AMP-dependent synthetase and ligase family protein)
- LLG1 (LORELEI-LIKE-GPI-ANCHORED PROTEIN 1)
- LLG2 (LORELEI-LIKE-GPI ANCHORED PROTEIN 2)
- LLG3 (LORELEI-LIKE-GPI ANCHORED PROTEIN 3)
- MIR160a (ncRNA)
- MIR160b (ncRNA)
- MIR160c (ncRNA)
- MIR167a (ncRNA)
- MIR167b (ncRNA)
- MIR167c (ncRNA)
- MIR167d (ncRNA)
- MPB2C (movement protein binding protein 2C)
- PEX10 (peroxin 10)
- PEX12 (peroxin-12)
- PUM9 (pumilio 9)
- REM22 (AP2/B3-like transcriptional factor family protein)
- SBT4.13 (subtilase 4.13)
- TED3 (Pex2/Pex12 N-terminal domain-containing protein / zinc finger (C3HC4-type RING finger) family protein)
- UBC8 (ubiquitin conjugating enzyme 8)

Authors: TAIR workers
Collection: PO
